# Lead oxide
KEGG compound C17379

Properties:
- Formula: PbO
- Exact mass: 223.9716
- Mol weight: 223.20

Classification:
- Risk category of Japanese OTC drugs > Second-class OTC drugs > Inorganic and organic chemicals > Lead oxide

Cross-references:
- CAS: 1317-36-8
- PubChem: 96023732
- NIKKAJI: J43.839A
